Reaction: N-acetyl-beta-neuraminate [side 1] = N-acetyl-beta-neuraminate [side 2]
Mass and charge balanced. Transport between compartments.

The same reaction in each source database:
- BiGG: N-Acetylneuraminate [periplasm] = N-Acetylneuraminate [extracellular]
- BiGG: N-Acetylneuraminate [nucleus] = N-Acetylneuraminate [cytosol]
- BiGG: N-Acetylneuraminate [extracellular] = N-Acetylneuraminate [cytosol]
- BiGG: N-Acetylneuraminate [model boundary] = N-Acetylneuraminate [extracellular]
- MetaCyc: N-acetyl-beta-neuraminate [outside] => N-acetyl-beta-neuraminate [inside]
- ModelSEED: N-Acetyl-beta-neuraminate [outside] = N-Acetyl-beta-neuraminate [inside]
- VMH: N-acetylneuraminate [extracellular] => N-acetylneuraminate [periplasm]
- VMH: N-acetylneuraminate [cytosol] => N-acetylneuraminate [nucleus]
- VMH: N-acetylneuraminate [cytosol] => N-acetylneuraminate [extracellular]

Names: N-acetylneuraminate transport via diffusion (extracellular to periplasm); N-acetylneuraminate nuclear import; N-Acetylneuraminate Export; N-Acetylneuraminate exchange

Source identifiers: BiGG ACNAMtex, BiGG ACNAMtn, BiGG ACNAMtr, BiGG EX_acnam_e, MetaCyc RXN-15315, ModelSEED rxn46465, VMH ACNAMtex, VMH ACNAMtn, VMH ACNAMtr
MetaNetX MNXR190115
